FLYWCH1 (FLYWCH-type zinc finger 1)
Signalling relations curated in SPIKE. Organism: Homo sapiens.

- Interacts with: ERBB3 (IP) [PMID 16169070]; SETDB1 (IP) [PMID 16169070]